DGKG (Homo sapiens): relations recorded in Recon X
The pairs below are inferred automatically from reactions and complexes. Any citations are for those, not for the pair itself.

DGKG catalyses a step that follows the step catalysed by AGPAT1; AGPAT2; AGPAT4; AGPAT5; GPAT4; LPL [PMID 1969408]; MOGAT1; MOGAT2; PLCB3 [PMID 1333955, 1374290, 1376928, 1599430, 1644792, 1705565 and 40 more]; PLCB4 [PMID 1333955, 1644792, 2167438, 2175712, 2550068, 2841328 and 32 more]; PLCD1 [PMID 1333955, 1644792, 2167438, 2175712, 2550068, 2841328 and 33 more]; PLCD3 [PMID 1333955, 1644792, 2167438, 2175712, 2550068, 2841328 and 32 more]; PLCD4 [PMID 1644792, 2167438, 7607669, 7612006, 7633416, 7789993 and 16 more]; PLCE1 [PMID 1333955, 1644792, 2167438, 2175712, 2550068, 2841328 and 32 more]; PLCG1 [PMID 1333955, 1644792, 2167438, 2175712, 2550068, 2841328 and 32 more]; PLCG2 [PMID 1333955, 1374290, 1376928, 1599430, 1644792, 1705565 and 41 more]; PLCH1 [PMID 1333955, 1644792, 2167438, 2175712, 2550068, 2841328 and 32 more]; PLCH2 [PMID 1333955, 1644792, 2167438, 2175712, 2550068, 2841328 and 32 more]; PLCL1 [PMID 1644792, 2167438, 7607669, 7612006, 7633416, 7789993 and 16 more]; PLCXD2 [PMID 1644792, 2167438, 7607669, 7612006, 7633416, 7789993 and 16 more]; PLCZ1 [PMID 1333955, 1644792, 2167438, 2175712, 2550068, 2841328 and 32 more]; PLD2 [PMID 3135804, 9395408, 9582313, 11182251]; SGMS1 [PMID 14685263, 17449912].
DGKG catalyses a step that precedes the step catalysed by CDS1 [PMID 9115637]; CEPT1; CHPT1; DGAT1 [PMID 11481335]; DGAT2 [PMID 11481335]; LPL [PMID 1969408]; PLD2 [PMID 3135804, 11182251]; SELENOI.
DGKG controls consumption of diglyceride; phosphatidate(2-).
DGKG controls production of diglyceride; phosphatidate(2-).